Fuentealb2016 - Genome-scale metabolic reconstruction (iPF215) of Piscirickettsia salmonis LF-89 (BioModels MODEL1610250000): biosintesis thr
Organism: Piscirickettsia salmonis
3 reactions and 4 genes.

- L-Homoserine + ATP -> ADP (cpd00008_c0_c) + O-Phospho-L-homoserine in the cytoplasm. ATP:L-homoserine O-phosphotransferase (EC 2.7.1.39), encoded by 0000000.0.peg.1495.
- H2O (cpd00001_c0_c) + O-Phospho-L-homoserine -> L-Threonine (cpd00161_c0_c) + H+ (cpd00067_c0_c) + Phosphate (cpd00009_c0_c) in the cytoplasm. O-Phospho-L-homoserine phospho-lyase (adding water) (EC 4.2.3.1, 4.2.99.2), encoded by 0000000.0.peg.1827.
- L-Aspartate + H+ (cpd00067_c0_c) + ATP -> ADP (cpd00008_c0_c) + 4-Phospho-L-aspartate in the cytoplasm. ATP:L-aspartate 4-phosphotransferase (EC 2.7.2.4), encoded by 0000000.0.peg.1058 and 0000000.0.peg.1496.

Genes: 0000000.0.peg.1827, 0000000.0.peg.1495, 0000000.0.peg.1058, 0000000.0.peg.1496